MNXR201811: reaction in the MetaNetX namespace

Reaction: 2 PMF (MNXM01) [side 1] + acetylcholine (MNXM793) [side 2] = 2 PMF (MNXM01) [side 2] + acetylcholine (MNXM793) [side 1]
Mass and charge balanced. Transport between compartments.

The same reaction in each source database:
- Rhea 72891: acetylcholine(out) + 2 H(+)(in) = acetylcholine(in) + 2 H(+)(out)
